Enzyme: PTPN22
Organism: Homo sapiens
Modification: phosphorylation
Protein name: Tyrosine-protein phosphatase non-receptor type 22

Substrates and sites (the sources may list a subunit or partner of the modifying enzyme):
1. CBL: Ser798 [SIGNOR; PMID 10068674]
2. LCK: Tyr394 [KEA, REACH, Reactome, SIGNOR; PMID 16111633, 16461343, 23873737]
3. ZAP70: Tyr493 [KEA, Reactome, SIGNOR; PMID 15659558, 16461343]